Caption: Schematic representation of the two general CYP46A1 mechanisms of action—via the mevalonate pathway and sterol flux. Modulation (the ↕ up-down arrow) of CYP46A1 activity affects the mevalonate pathway (or the rate of cholesterol biosynthesis), a critical metabolic circuitry which plays key roles in multiple cellular processes by synthesizing the non-sterol isoprenoids and sterol cholesterol precursors. Modulation of CYP46A1 activity also alters the brain cholesterol turnover and sterol flux through the plasma membranes. The latter in turn affects membrane properties and thereby membrane-dependent events. See main text for details. Dashed arrows indicate multiple steps.
Paper: Cholesterol Hydroxylating Cytochrome P450 46A1: From Mechanisms of Action to Clinical Applications. Irina A. Pikuleva, et al. Front Aging Neurosci. 2021;13:696778. PMC8297829, F3
Pathway figure: Cholesterol Hydroxylating Cytochrome P450 46A1: From Mechanisms of Action to Clinical Applications
